Organism: Yersinia pestis bv. Antiqua (strain Angola)

Sub-pathway: GMP from XMP (L-Gln route)
Step 1 of 1: GMP synthase [glutamine-hydrolyzing], gene guaA (YpAngola_A0408), UniProt A9R7Z2, EC 6.3.5.2
  XMP + L-glutamine + ATP + H2O = GMP + L-glutamate + AMP + diphosphate + 2 H(+) [RHEA:11680]
  Function: Catalyzes the synthesis of GMP from XMP.
  Evidence for the pathway: by sequence model

Pathway: GMP biosynthesis (purine metabolism) in Yersinia pestis bv. Antiqua (strain Angola).
